# GEMIN4-NR3C2 complex

Organism: Homo sapiens
Source: CORUM
Cell line: HEK293 cells
Purification: phage display; fluorescence microscopy
Reference: PMID 25555524

When co-transfected with the mineralocorticoid receptor (NR3C2; MR), Gemin4 represses agonist-induced, MR-mediated transactivation in a cell-specific manner. This repressive effect is observed in a human embryonic kidney (HEK293) cell line, but not in a rat cardiomyocyte (H9c2) cell line, showing the importance of cellular context for coregulator function. Formation of the GEMIN4-NR3C2 complex occurs in an aldosterone-dependent manner.

Subunits (2):
- GEMIN4 (gem nuclear organelle associated protein 4): Gem-associated protein 4
- NR3C2 (nuclear receptor subfamily 3 group C member 2): Mineralocorticoid receptor

Synonyms: GEMIN4-MR complex
Functions: nucleus; negative regulation of DNA-templated transcription; cellular response to mineralocorticoid stimulus
Drugs: Using luciferase reporter gene experiments in HEK293 cells cells, it was shown that the non-FDA approved drug aldosterone increases the activity of the GEMIN4-NR3C2 complex (PMID: 25555524). However, GEMIN4 acts as inhibitor of the mineralocorticoid receptor.
